Automatic matches of the figure's words to Homo sapiens gene names (unchecked): MST1, LATS1, LATS2, DOCK8, RHOA, RAB13, LRP6, LRP5, GSK3B, APC, FOXO1, CTNNB1

Caption: P, phosphorylation; U, ubiquitination; DENND1C, differentially expressed in normal and neoplastic cells domain 1C.
Paper: Hippo Signal Transduction Mechanisms in T Cell Immunity. Antoine Bouchard, et al. Immune Netw. 2020 Oct;20(5):e36. PMC7609160, Figure 1
Pathway figure: Hippo Signal Transduction Mechanisms in T Cell Immunity
